Pipobroman Drug Metabolism Action Pathway (PW144365)

Organism: Homo sapiens
Category: Drug Action

Compounds and other labels in the diagram:
Pipobroman